TPM4
Type: protein
Organism: Homo sapiens
Identifier: P67936
Protein name: Tropomyosin alpha-4 chain

Curated causal relations that act on it:
1. SMURF1 (E3 ubiquitin-protein ligase SMURF1) acts, with unknown effect, on TPM4 by ubiquitination.
  Evidence (PMID 20804422; in vitro): Recombinant proteins were used to profile substrate ubiquitination by the Smurf1 ubiquitin ligase on a global scale using protein microarrays. T Proteins ubiquitinated on the protein microarray were confirmed as potential substrates of the Smurf1 activity using an off chip in vitro ubiquitination assay.